microRNA: hsa-miR-450a-5p
Species: Homo sapiens
Database: DIANA-TarBase

Experimentally supported targets (38):
- TFDP1 (transcription factor Dp-1)
- ZNF845 (zinc finger protein 845)
- PPP1CC (protein phosphatase 1 catalytic subunit gamma)
- GPR107 (G protein-coupled receptor 107)
- SPAG1 (sperm associated antigen 1)
- ATP2A2 (ATPase sarcoplasmic/endoplasmic reticulum Ca2+ transporting 2)
- PPIB (peptidylprolyl isomerase B)
- PABPC1 (poly(A) binding protein cytoplasmic 1)
- ZNFX1 (zinc finger NFX1-type containing 1)
- TPGS2 (tubulin polyglutamylase complex subunit 2)
- HEG1 (heart development protein with EGF like domains 1)
- DPYSL2 (dihydropyrimidinase like 2)
- CXCL8 (C-X-C motif chemokine ligand 8)
- SLC4A7 (solute carrier family 4 member 7)
- AHNAK (AHNAK nucleoprotein)
- USP44 (ubiquitin specific peptidase 44)
- PRKDC (protein kinase, DNA-activated, catalytic subunit)
- FAF1 (Fas associated factor 1)
- ZNF22 (zinc finger protein 22)
- ZNF639 (zinc finger protein 639)
- CLU (clusterin)
- UBE2V2 (ubiquitin conjugating enzyme E2 V2)
- MARCHF5 (membrane associated ring-CH-type finger 5)
- PPP2R2A (protein phosphatase 2 regulatory subunit Balpha)
- PER3 (period circadian regulator 3)
- NDUFA10 (NADH:ubiquinone oxidoreductase subunit A10)
- PRRC2C (proline rich coiled-coil 2C)
- DYNC1H1 (dynein cytoplasmic 1 heavy chain 1)
- PCM1 (pericentriolar material 1)
- EMP1 (epithelial membrane protein 1)
- SLFN11 (schlafen family member 11)
- SLC16A12 (solute carrier family 16 member 12)
- GCLC (glutamate-cysteine ligase catalytic subunit)
- RASSF8 (Ras association domain family member 8)
- BRD4 (bromodomain containing 4)
- MIF (macrophage migration inhibitory factor)
- SLC39A14 (solute carrier family 39 member 14)
- HSP90AA1 (heat shock protein 90 alpha family class A member 1)
